3-deoxy-D-manno-octulosonate biosynthesis in Methylibium petroleiphilum (strain ATCC BAA-1232 / LMG 22953 / PM1)

Class: Carbohydrate biosynthesis

Sub-pathway: 3-deoxy-D-manno-octulosonate from D-ribulose 5-phosphate
Step 2 of 3: 2-dehydro-3-deoxyphosphooctonate aldolase, gene kdsA (Mpe_A2846), UniProt A2SJR1, EC 2.5.1.55
  D-arabinose 5-phosphate + phosphoenolpyruvate + H2O = 3-deoxy-alpha-D-manno-2-octulosonate-8-phosphate + phosphate [RHEA:14053]
  Location: Cytoplasm
  Evidence for the pathway: by sequence model
